bves (ZFIN:ZDB-GENE-040624-11)
Organism: Danio rerio
Type: Gene Ontology causal activity model

Annotated activities:
- popdc1 acts causally upstream of or within skeletal muscle tissue development [mutant phenotype: PMID 26642364]
- popdc1 acts causally upstream of or within heart contraction [mutant phenotype: PMID 26642364]
- popdc1 acts causally upstream of or within establishment of skin barrier [mutant phenotype: PMID 23019331]
- popdc1 acts causally upstream of or within cell-cell junction organization [mutant phenotype: PMID 24741362]
- popdc1 acts causally upstream of or within retina layer formation [mutant phenotype: PMID 24741362]
- popdc1 acts causally upstream of or within retina development in camera-type eye [mutant phenotype: PMID 24741362]
- popdc1 acts causally upstream of or within eye photoreceptor cell development [mutant phenotype: PMID 24741362]
- popdc1 acts causally upstream of or within epithelium development [mutant phenotype: PMID 23019331]
- popdc1 acts causally upstream of or within skeletal myofibril assembly [mutant phenotype: PMID 26642364]
- popdc1 acts causally upstream of or within bicellular tight junction assembly [mutant phenotype: PMID 23019331]
- popdc1 acts causally upstream of or within epiboly [mutant phenotype: PMID 23019331]